# IscR regulon

Organism: Ralstonia solanacearum GMI1000
Source: RegPrecise 3
Regulator type: Transcription factor
Regulation mode: repressor
Size: 9 genes in 1 operons
Method: comparative genomics reconstruction; positions are relative to the first gene's start codon

Regulated operons:
Operon iscR-iscS-iscU-iscA-RSc1022-hscB-hscA-fdx-yhfJ
  Sites: TTAGTTGACTGATTTTGTCGGGTTC at -65 (score 6.3); ATACTTGAGCAAAACGATCAGGTAT at -36 (score 6.5)
  iscR (RS04257): Iron-sulfur cluster regulator IscR
  iscS (RSc1019): Cysteine desulfurase (EC 2.8.1.7), IscS subfamily
  iscU (RSc1020): Iron-sulfur cluster assembly scaffold protein IscU
  iscA (RS04236): Iron binding protein IscA for iron-sulfur cluster assembly
  RSc1022 (RS04245): hypothetical protein
  hscB (RSc1023): Chaperone protein HscB
  hscA (RSc1024): Chaperone protein HscA
  fdx (RSc1025): ferredoxin, 2Fe-2S type, ISC system
  yhfJ (RS04227): putative Fe-S cluster assembly protein

Biological process: Iron-sulfur cluster biogenesis
Effector: Iron-sulfur cluster redox state
Regulator family: Rrf2
Regulator locus tag: RS04257
Regulog: IscR - Ralstonia
